GSTO2 (Homo sapiens): relations recorded in KEGG
These relations were computed from reaction records, so a cited paper may support only one of the underlying steps.

GSTO2 catalyses a step that follows the step catalysed by GLO1; HAGH.
GSTO2 catalyses a step that precedes the step catalysed by GLO1.